Pathway: Diabetic cardiomyopathy
KEGG reference pathway map05415
Class: Human Diseases > Cardiovascular disease

Diabetic cardiomyopathy has been defined as left ventricular dysfunction that occurs among patients with diabetes mellitus independent of a recognized cause such as coronary artery disease or hypertension. The pathogenesis of diabetic cardiomyopathy broadly involves hyperglycemia, increased circulating fatty acids, and insulin resistance contributing to reactive oxygen species (ROS) generation, mitochondrial dysfunction, impaired calcium metabolism, Renin-Angiotensin System (RAS) activation, and altered substrate metabolism. These effects result in cardiac fibrosis, hypertrophy, cardiomyocyte death, contractile dysfunction, endothelial cell damage and eventually heart failure. In the process of cardiac fibrosis, cardiac fibroblasts are the final effector cell.

[Interactions and regulation]
  UDP-N-acetyl-alpha-D-glucosamine activates CAMK2, TNNI3 and PLN.
  UDP-N-acetyl-alpha-D-glucosamine inhibits SP1.
  CAMK2 activates RYR2.
  SP1 indirectly activates ATP2A.
  PRKCB indirectly activates NFKB1/RELA.
  NFKB1/RELA induces expression of MMP2/MMP9, COL1A/COL3A and TGFB1/TGFB2/TGFB3.
  NFKB1/RELA indirectly activates AGT, REN and CMA1.
  [Protein]-N(epsilon)-(carboxymethyl)lysine/[Protein]-N(epsilon)-(carboxyethyl)lysine/[Protein]-pyrraline indirectly activates NFKB1/RELA.
  [Protein]-N(epsilon)-(carboxymethyl)lysine/[Protein]-N(epsilon)-(carboxyethyl)lysine/[Protein]-pyrraline activates AGER.
  AGER indirectly activates P38, the complex of CYBB + CYBA + NCF1 + NCF2 + RAC1/RAC2 + NCF4, NFKB1/RELA and JNK.
  REN activates Angiotensin I.
  Hydrogen peroxide/Superoxide indirectly activates NFKB1/RELA.
  CMA1 activates Angiotensin II.
  AGTR1 indirectly activates the complex of CYBB + CYBA + NCF1 + NCF2 + RAC1/RAC2 + NCF4.
  Fatty acid activates NR1C1.
  NR1C1 induces expression of CPT1B, PDK2_3_4 and CD36.
  INS activates INSR.
  INSR activates IRS1 by phosphorylation.
  IRS1 has lost its interaction with PIK3CA_B_D/PIK3R1_2_3.
  PIK3CA_B_D/PIK3R1_2_3 has lost its interaction with Phosphatidylinositol-3,4,5-trisphosphate.
  Phosphatidylinositol-3,4,5-trisphosphate activates AKT.
  AKT indirectly activates MTOR.
  AKT activates TBC1D4 by phosphorylation.
  AKT has lost its interaction with GSK3B.
  GSK3B inhibits GYS by phosphorylation.
  GYS activates Starch.
  PTEN inhibits Phosphatidylinositol-3,4,5-trisphosphate by dephosphorylation.
  N-Acylsphingosine activates PRKCA/PRKCD, PPP2R4, PPP1C, CTSD and PRKCZ.
  PRKCA/PRKCD inhibits IRS1 by phosphorylation.
  PDK2_3_4 inhibits PDHA/PDHB.
  Hydrogen peroxide activates VDAC1 group (VDAC1, VDAC2, VDAC3, SLC25A4S, PPIF).
  Hydrogen peroxide/Superoxide indirectly activates PRKCA/PRKCB/PRKCG.
  PRKCA/PRKCB/PRKCG indirectly inhibits NOS3.
  NOS3 activates Nitric oxide.
  UDP-N-acetyl-alpha-D-glucosamine inhibits NOS3.
  PARP1 inhibits GAPDH.
  TGFB1/TGFB2/TGFB3 activates TGFBR1/TGFBR2.
  TGFBR1/TGFBR2 activates SMAD2/SMAD3.
  SMAD2/SMAD3 induces expression of TGFB1/TGFB2/TGFB3, COL1A/COL3A and MMP2/MMP9.
  ACE activates Angiotensin II.
  Angiotensin II activates AGTR1.
  AGTR1 indirectly activates PLCB.
  D-Glucose indirectly activates PRKCB.
  PRKCB indirectly activates TGFB1/TGFB2/TGFB3, COL1A/COL3A and MMP2/MMP9.
  Diacylglycerol activates PLCB and PRKCB.
  D-Glucose indirectly inhibits G6PD.
  G6PD has lost its interaction with NADPH.
  GSR has lost its interaction with Glutathione.

[Orthologs on the map]
  glucose-6-phosphate 1-dehydrogenase (G6PD, zwf, K00036) [EC 1.1.1.49, 1.1.1.363]: human G6PD; budding yeast ZWF1; E. coli zwf
  glyceraldehyde 3-phosphate dehydrogenase (phosphorylating) (GAPDH, gapA, K00134) [EC 1.2.1.12]: human GAPDH; budding yeast TDH3, TDH1, TDH2; E. coli gapA
  pyruvate dehydrogenase E1 component subunit alpha (PDHA, pdhA, K00161) [EC 1.2.4.1]: human PDHA1, PDHA2; budding yeast PDA1
  pyruvate dehydrogenase E1 component subunit beta (PDHB, pdhB, K00162) [EC 1.2.4.1]: human PDHB; budding yeast PDB1
  succinate dehydrogenase (ubiquinone) flavoprotein subunit (SDHA, SDH1, K00234) [EC 1.3.5.1]: human SDHA; budding yeast SDH9, SDH1
  succinate dehydrogenase (ubiquinone) iron-sulfur subunit (SDHB, SDH2, K00235) [EC 1.3.5.1]: human SDHB; budding yeast SDH2
  succinate dehydrogenase (ubiquinone) cytochrome b560 subunit (SDHC, SDH3, K00236): human SDHC; budding yeast SDH3, SHH3
  succinate dehydrogenase (ubiquinone) membrane anchor subunit (SDHD, SDH4, K00237): human SDHD; budding yeast SDH4, SHH4
  glutathione reductase (NADPH) (GSR, gor, K00383) [EC 1.8.1.7]: human GSR; budding yeast GLR1; E. coli gor
  ubiquinol-cytochrome c reductase iron-sulfur subunit (UQCRFS1, RIP1, K00411) [EC 7.1.1.8]: human UQCRFS1; budding yeast RIP1
  ubiquinol-cytochrome c reductase cytochrome b subunit (CYTB, petB, K00412): human MT-CYB; budding yeast COB, BI2, BI3, BI4
  ubiquinol-cytochrome c reductase cytochrome c1 subunit (CYC1, CYT1, K00413): human CYC1; budding yeast CYT1
  ubiquinol-cytochrome c reductase core subunit 1 (QCR1, UQCRC1, K00414): human UQCRC1; budding yeast COR1
  ubiquinol-cytochrome c reductase core subunit 2 (QCR2, UQCRC2, K00415): human UQCRC2; budding yeast QCR2
  ubiquinol-cytochrome c reductase subunit 6 (QCR6, UQCRH, K00416): human UQCRHL, UQCRH; budding yeast QCR6
  ubiquinol-cytochrome c reductase subunit 7 (QCR7, UQCRB, K00417): human UQCRB; budding yeast QCR7
  ubiquinol-cytochrome c reductase subunit 8 (QCR8, UQCRQ, K00418): human UQCRQ; budding yeast QCR8
  ubiquinol-cytochrome c reductase subunit 9 (QCR9, UCRC, K00419): human UQCR10; budding yeast QCR9
  ubiquinol-cytochrome c reductase subunit 10 (QCR10, UQCR, K00420): human UQCR11; budding yeast QCR10
  glycogen synthase (GYS, K00693) [EC 2.4.1.11]: human GYS1, GYS2; budding yeast GSY1, GSY2
  glutamine---fructose-6-phosphate transaminase (isomerizing) (glmS, GFPT, K00820) [EC 2.6.1.16]: human GFPT1, GFPT2; budding yeast GFA1, YMR084W; E. coli glmS
  pyruvate dehydrogenase kinase 2/3/4 (PDK2_3_4, K00898) [EC 2.7.11.2]: human PDK2, PDK3, PDK4; budding yeast PKP2
  phosphatidylinositol-4,5-bisphosphate 3-kinase catalytic subunit alpha/beta/delta (PIK3CA_B_D, K00922) [EC 2.7.1.153]: human PIK3CA, PIK3CB, PIK3CD, PIK3CG
  phosphatidylinositol-3,4,5-trisphosphate 3-phosphatase and dual-specificity protein phosphatase PTEN (PTEN, K01110) [EC 3.1.3.16, 3.1.3.48, 3.1.3.67]: human PTEN; budding yeast TEP1
  peptidyl-dipeptidase A (ACE, CD143, K01283) [EC 3.4.15.1]: human ACE
  chymase (CMA1, K01329) [EC 3.4.21.39]: human CMA1
  cathepsin D (CTSD, K01379) [EC 3.4.23.5]: human CTSD
  renin (REN, K01380) [EC 3.4.23.15]: human REN
  matrix metalloproteinase-2 (gelatinase A) (MMP2, K01398) [EC 3.4.24.24]: human MMP2
  matrix metalloproteinase-9 (gelatinase B) (MMP9, K01403) [EC 3.4.24.35]: human MMP9
  F-type H+-transporting ATPase subunit 8 (ATPeF08, MTATP8, K02125): human MT-ATP8; budding yeast ATP8
  F-type H+-transporting ATPase subunit a (ATPeF0A, MTATP6, K02126): human MT-ATP6; budding yeast ATP6
  F-type H+-transporting ATPase subunit b (ATPeF0B, ATP5F1, K02127): human ATP5PB; budding yeast ATP4
  F-type H+-transporting ATPase subunit c (ATPeF0C, ATP5G, K02128): human ATP5MC1, ATP5MC2, ATP5MC3; budding yeast OLI1
  F-type H+-transporting ATPase subunit 6 (ATPeF0F6, ATP5J, K02131): human ATP5PF
  F-type H+-transporting ATPase subunit alpha (ATPeF1A, ATP5A1, K02132): human ATP5F1A; budding yeast ATP1
  F-type H+-transporting ATPase subunit beta (ATPeF1B, ATP5B, K02133) [EC 7.1.2.2]: human ATP5F1B; budding yeast ATP2
  F-type H+-transporting ATPase subunit delta (ATPeF1D, ATP5D, K02134): human ATP5F1D; budding yeast ATP16
  F-type H+-transporting ATPase subunit epsilon (ATPeF1E, ATP5E, K02135): human ATP5F1E; budding yeast ATP15
  F-type H+-transporting ATPase subunit gamma (ATPeF1G, ATP5C1, K02136): human ATP5F1C; budding yeast ATP3
  F-type H+-transporting ATPase subunit O (ATPeF0O, ATP5O, K02137): human ATP5PO; budding yeast ATP5
  F-type H+-transporting ATPase subunit d (ATPeF0D, ATP5H, K02138): human ATP5PD; budding yeast ATP7
  cytochrome c oxidase subunit 1 (COX1, K02256) [EC 7.1.1.9]: human MT-CO1; budding yeast COX1, AI4, AI5_ALPHA
  cytochrome c oxidase subunit 2 (COX2, K02261): human MT-CO2; budding yeast COX2
  cytochrome c oxidase subunit 3 (COX3, K02262): human MT-CO3; budding yeast COX3
  cytochrome c oxidase subunit 4 (COX4, K02263): human COX4I1, COX4I2; budding yeast COX5B, COX5A
  cytochrome c oxidase subunit 5a (COX5A, K02264): human COX5A; budding yeast COX6
  cytochrome c oxidase subunit 5b (COX5B, K02265): human COX5B; budding yeast COX4
  cytochrome c oxidase subunit 6a (COX6A, K02266): human COX6A1, COX6A2; budding yeast COX13
  cytochrome c oxidase subunit 6b (COX6B, K02267): human COX6B2, COX6B1; budding yeast COX12
  cytochrome c oxidase subunit 6c (COX6C, K02268): human COX6C
  cytochrome c oxidase subunit 7a (COX7A, K02270): human COX7A1, COX7A2, COX7A2L
  cytochrome c oxidase subunit 7b (COX7B, K02271): human COX7B, COX7B2
  cytochrome c oxidase subunit 7c (COX7C, K02272): human COX7C; budding yeast COX8
  cytochrome c oxidase subunit 8 (COX8, K02273): human COX8A, COX8C
  nuclear factor NF-kappa-B p105 subunit (NFKB1, K02580): human NFKB1
  phosphoinositide-3-kinase regulatory subunit alpha/beta/delta (PIK3R1_2_3, K02649): human P3R3URF-PIK3R3, PIK3R5, PIK3R1, PIK3R2, PIK3R3
  classical protein kinase C alpha type (PRKCA, K02677) [EC 2.7.11.13]: human PRKCA, PRKCB, PRKCG; budding yeast PKC1
  glycogen synthase kinase 3 beta (GSK3B, K03083) [EC 2.7.11.26]: human GSK3B
  NADH-ubiquinone oxidoreductase chain 1 (ND1, K03878) [EC 7.1.1.2]: human MT-ND1
  NADH-ubiquinone oxidoreductase chain 2 (ND2, K03879) [EC 7.1.1.2]: human MT-ND2
  NADH-ubiquinone oxidoreductase chain 3 (ND3, K03880) [EC 7.1.1.2]: human MT-ND3
  NADH-ubiquinone oxidoreductase chain 4 (ND4, K03881) [EC 7.1.1.2]: human MT-ND4
  NADH-ubiquinone oxidoreductase chain 4L (ND4L, K03882) [EC 7.1.1.2]: human MT-ND4L
  NADH-ubiquinone oxidoreductase chain 5 (ND5, K03883) [EC 7.1.1.2]: human MT-ND5
  NADH-ubiquinone oxidoreductase chain 6 (ND6, K03884) [EC 7.1.1.2]: human MT-ND6
  NADH dehydrogenase (ubiquinone) Fe-S protein 1 (NDUFS1, K03934) [EC 7.1.1.2]: human NDUFS1
  NADH dehydrogenase (ubiquinone) Fe-S protein 2 (NDUFS2, K03935) [EC 7.1.1.2]: human NDUFS2
  NADH dehydrogenase (ubiquinone) Fe-S protein 3 (NDUFS3, K03936) [EC 7.1.1.2]: human NDUFS3
  NADH dehydrogenase (ubiquinone) Fe-S protein 4 (NDUFS4, K03937): human NDUFS4
  NADH dehydrogenase (ubiquinone) Fe-S protein 5 (NDUFS5, K03938): human NDUFS5
  NADH dehydrogenase (ubiquinone) Fe-S protein 6 (NDUFS6, K03939): human NDUFS6
  NADH dehydrogenase (ubiquinone) Fe-S protein 7 (NDUFS7, K03940) [EC 7.1.1.2]: human NDUFS7
  NADH dehydrogenase (ubiquinone) Fe-S protein 8 (NDUFS8, K03941) [EC 7.1.1.2]: human NDUFS8
  NADH dehydrogenase (ubiquinone) flavoprotein 1 (NDUFV1, K03942) [EC 7.1.1.2]: human NDUFV1
  NADH dehydrogenase (ubiquinone) flavoprotein 2 (NDUFV2, K03943) [EC 7.1.1.2]: human NDUFV2
  NADH dehydrogenase (ubiquinone) flavoprotein 3 (NDUFV3, K03944): human NDUFV3
  NADH dehydrogenase (ubiquinone) 1 alpha subcomplex subunit 1 (NDUFA1, K03945): human NDUFA1
  NADH dehydrogenase (ubiquinone) 1 alpha subcomplex subunit 2 (NDUFA2, K03946): human NDUFA2
  NADH dehydrogenase (ubiquinone) 1 alpha subcomplex subunit 3 (NDUFA3, K03947): human NDUFA3
  NADH dehydrogenase (ubiquinone) 1 alpha subcomplex subunit 4 (NDUFA4, K03948): human 107984365, COXFA4, COXFA4L2
  NADH dehydrogenase (ubiquinone) 1 alpha subcomplex subunit 5 (NDUFA5, K03949): human NDUFA5
  NADH dehydrogenase (ubiquinone) 1 alpha subcomplex subunit 6 (NDUFA6, K03950): human NDUFA6
  NADH dehydrogenase (ubiquinone) 1 alpha subcomplex subunit 7 (NDUFA7, K03951): human NDUFA7
  NADH dehydrogenase (ubiquinone) 1 alpha subcomplex subunit 8 (NDUFA8, K03952): human NDUFA8
  NADH dehydrogenase (ubiquinone) 1 alpha subcomplex subunit 9 (NDUFA9, K03953): human NDUFA9
  NADH dehydrogenase (ubiquinone) 1 alpha subcomplex subunit 10 (NDUFA10, K03954): human NDUFA10
  NADH dehydrogenase (ubiquinone) 1 alpha/beta subcomplex 1, acyl-carrier protein (NDUFAB1, K03955): human NDUFAB1; budding yeast ACP1
  NADH dehydrogenase (ubiquinone) 1 alpha subcomplex subunit 11 (NDUFA11, K03956): human NDUFA11
  NADH dehydrogenase (ubiquinone) 1 beta subcomplex subunit 1 (NDUFB1, K03957): human NDUFB1
  NADH dehydrogenase (ubiquinone) 1 beta subcomplex subunit 2 (NDUFB2, K03958): human NDUFB2
  NADH dehydrogenase (ubiquinone) 1 beta subcomplex subunit 3 (NDUFB3, K03959): human NDUFB3
  NADH dehydrogenase (ubiquinone) 1 beta subcomplex subunit 4 (NDUFB4, K03960): human NDUFB4
  NADH dehydrogenase (ubiquinone) 1 beta subcomplex subunit 5 (NDUFB5, K03961): human NDUFB5
  NADH dehydrogenase (ubiquinone) 1 beta subcomplex subunit 6 (NDUFB6, K03962): human NDUFB6
  NADH dehydrogenase (ubiquinone) 1 beta subcomplex subunit 7 (NDUFB7, K03963): human NDUFB7
  NADH dehydrogenase (ubiquinone) 1 beta subcomplex subunit 8 (NDUFB8, K03964): human NDUFB8
  NADH dehydrogenase (ubiquinone) 1 beta subcomplex subunit 9 (NDUFB9, K03965): human NDUFB9
  NADH dehydrogenase (ubiquinone) 1 beta subcomplex subunit 10 (NDUFB10, K03966): human NDUFB10
  NADH dehydrogenase (ubiquinone) 1 subunit C1 (NDUFC1, K03967): human NDUFC1
  NADH dehydrogenase (ubiquinone) 1 subunit C2 (NDUFC2, K03968): human NDUFC2-KCTD14, NDUFC2
  angiotensin II receptor type 1 (AGTR1, K04166): human AGTR1
  TGF-beta receptor type-2 (TGFBR2, K04388) [EC 2.7.11.30]: human TGFBR2
  Ras-related C3 botulinum toxin substrate 1 (RAC1, K04392): human RAC1
  mitogen-activated protein kinase 8/9/10 (c-Jun N-terminal kinase) (JNK, K04440) [EC 2.7.11.24]: human MAPK8, MAPK9, MAPK10
  p38 MAP kinase (P38, K04441) [EC 2.7.11.24]: human MAPK14, MAPK11, MAPK13, MAPK12; budding yeast HOG1
  RAC serine/threonine-protein kinase (AKT, K04456) [EC 2.7.11.1]: human AKT3, AKT1, AKT2
  mothers against decapentaplegic homolog 2 (SMAD2, K04500): human SMAD2, SMAD3
  calcium/calmodulin-dependent protein kinase (CaM kinase) II (CAMK2, K04515) [EC 2.7.11.17]: human CAMK2A, CAMK2B, CAMK2D, CAMK2G
  insulin (INS, K04526): human INS
  insulin receptor (INSR, CD220, K04527) [EC 2.7.10.1]: human INSR
  TGF-beta receptor type-1 (TGFBR1, ALK5, K04674) [EC 2.7.11.30]: human TGFBR1
  transcription factor Sp1 (SP1, K04684): human SP1
  transcription factor p65 (RELA, K04735): human RELA
  ryanodine receptor 2 (RYR2, K04962): human RYR2
  phospholamban (PLN, K05852): human PLN
  P-type Ca2+ transporter type 2A (ATP2A, K05853) [EC 7.2.2.10]: human ATP2A1, ATP2A2, ATP2A3
  phosphatidylinositol phospholipase C, beta (PLCB, K05858) [EC 3.1.4.11]: human PLCB1, PLCB2, PLCB3, PLCB4
  voltage-dependent anion channel protein 1 (VDAC1, K05862): human VDAC1
  solute carrier family 25 (mitochondrial adenine nucleotide translocator), member 4/5/6/31 (SLC25A4S, ANT, K05863): human SLC25A4, SLC25A5, SLC25A6, SLC25A31; budding yeast PET9, AAC3, AAC1
  novel protein kinase C delta type (PRKCD, K06068) [EC 2.7.11.13]: human PRKCD, PRKCE, PRKCH, PRKCQ
  collagen type I alpha (COL1A, K06236): human COL1A1, COL1A2, COL2A1, COL3A1, COL5A1, COL5A2, COL11A1, COL11A2, COL24A1, COL5A3, COL27A1
  CD36 antigen (CD36, K06259): human CD36
  serine/threonine-protein phosphatase PP1 catalytic subunit (PPP1C, K06269) [EC 3.1.3.16]: human PPP1CA, PPP1CB, PPP1CC; budding yeast PPZ2, GLC7, PPZ1, PPQ1
  MFS transporter, SP family, solute carrier family 2 (facilitated glucose transporter), member 4 (SLC2A4, GLUT4, K07191): human SLC2A4
  serine/threonine-protein kinase mTOR (MTOR, FRAP, K07203) [EC 2.7.11.1]: human MTOR; budding yeast TOR1, TOR2
  peroxisome proliferator-activated receptor alpha (NR1C1, PPARA, K07294): human PPARA
  MFS transporter, SP family, solute carrier family 2 (facilitated glucose transporter), member 1 (SLC2A1, GLUT1, K07299): human SLC2A1
  Ras-related C3 botulinum toxin substrate 2 (RAC2, K07860): human RAC2
  cytochrome b-245, alpha polypeptide (CYBA, P22PHOX, K08009): human CYBA
  neutrophil cytosolic factor 2 (NCF2, P67PHOX, K08010): human NCF2
  neutrophil cytosolic factor 1 (NCF1, P47PHOX, K08011): human NCF1
  neutrophil cytosolic factor 4 (NCF4, P40PHOX, K08012): human NCF4
  carnitine O-palmitoyltransferase 2 (CPT2, K08766) [EC 2.3.1.21]: human CPT2
  peptidyl-prolyl isomerase F (cyclophilin D) (PPIF, K09565) [EC 5.2.1.8]: human PPIF
  angiotensinogen (AGT, SERPINA8, K09821): human AGT
  NADH dehydrogenase (ubiquinone) 1 beta subcomplex subunit 11 (NDUFB11, K11351): human NDUFB11
  NADH dehydrogenase (ubiquinone) 1 alpha subcomplex subunit 12 (NDUFA12, K11352): human NDUFA12
  NADH dehydrogenase (ubiquinone) 1 alpha subcomplex subunit 13 (NDUFA13, K11353): human NDUFA13
  troponin I, cardiac muscle (TNNI3, K12044): human TNNI3
  nitric-oxide synthase, endothelial (NOS3, K13242) [EC 1.14.13.39]: human NOS3
  transforming growth factor beta-1 (TGFB1, K13375): human TGFB1
  transforming growth factor beta-2 (TGFB2, K13376): human TGFB2
  transforming growth factor beta-3 (TGFB3, K13377): human TGFB3
  voltage-dependent anion channel protein 2 (VDAC2, K15040): human VDAC2; budding yeast POR2, POR1
  voltage-dependent anion channel protein 3 (VDAC3, K15041): human VDAC3
  insulin receptor substrate 1 (IRS1, K16172): human IRS1
  serine/threonine-protein phosphatase 2A activator (PPP2R4, PTPA, K17605): human PTPA; budding yeast RRD1, RRD2
  TBC1 domain family member 4 (TBC1D4, AS160, K17902): human TBC1D4
  atypical protein kinase C zeta type (PRKCZ, K18952) [EC 2.7.11.13]: human PRKCZ
  carnitine O-palmitoyltransferase 1, muscle isoform (CPT1B, K19523) [EC 2.3.1.21]: human CPT1B
  classical protein kinase C beta type (PRKCB, K19662) [EC 2.7.11.13]: human PRKCB
  classical protein kinase C gamma type (PRKCG, K19663) [EC 2.7.11.13]: human PRKCG
  collagen type III alpha (COL3A, K19720): human COL3A1
  receptor for advanced glycosylation end products (AGER, RAGE, K19722): human AGER
  NADPH oxidase 2 (CYBB, NOX2, K21421) [EC 1.-.-.-]: human CYBB
  mitochondrial pyruvate carrier 1 (MPC1, K22138): human MPC1L, MPC1; budding yeast MPC1
  mitochondrial pyruvate carrier 2 (MPC2, K22139): human MPC2; budding yeast MPC3, MPC2
  mothers against decapentaplegic homolog 3 (SMAD3, K23605): human SMAD3
  poly [ADP-ribose] polymerase 1 (PARP1, K24070) [EC 2.4.2.30]: human PARP1

[Compounds]
  H2O (C00001)
  ATP (C00002)
  NADPH (C00005)
  NADP+ (C00006)
  Pyruvate (C00022)
  Acetyl-CoA (C00024)
  Hydrogen peroxide (C00027)
  D-Glucose (C00031)
  UDP-N-acetyl-alpha-D-glucosamine (C00043)
  Glutathione (C00051)
  Calcium cation (C00076)
  D-Fructose 6-phosphate (C00085)
  D-Glucose 6-phosphate (C00092)
  D-Fructose (C00095)
  D-Glyceraldehyde 3-phosphate (C00118)
  Glutathione disulfide (C00127)
  Fatty acid (C00162)
  Diacylglycerol (C00165)
  N-Acylsphingosine (C00195)
  3-Phospho-D-glyceroyl phosphate (C00236)
  L-Carnitine (C00318)
  D-Glucosamine 6-phosphate (C00352)
  Starch (C00369)
  Nitric oxide (C00533)
  Methylglyoxal (C00546)
  Superoxide (C00704)
  D-Sorbitol (C00794)
  Angiotensin I (C00873)
  Angiotensin II (C02135)
  Long-chain acyl-CoA (C02843)
  Phosphatidylinositol-3,4,5-trisphosphate (C05981)
  alpha-D-Glucosamine 1-phosphate (C06156)
  Hydroxyl radical (C16844)
  [Protein]-N(epsilon)-(carboxymethyl)lysine (C21011)
  [Protein]-N(epsilon)-(carboxyethyl)lysine (C21012)
  [Protein]-pyrraline (C21013)
  [Protein]-pentosidine (C21014)
  Fructose 3-phosphate (C22310)
  3-Deoxyglucosone (C22311)

[Diseases]
  Diabetic cardiomyopathy (H02498)

[Related pathways]
  Glycolysis / Gluconeogenesis (map00010)
  Citrate cycle (TCA cycle) (map00020)
  Oxidative phosphorylation (map00190)
  Amino sugar and nucleotide sugar metabolism (map00520)
  PPAR signaling pathway (map03320)
  Sphingolipid signaling pathway (map04071)
  mTOR signaling pathway (map04150)
  Apoptosis (map04210)
  Cardiac muscle contraction (map04260)
  TGF-beta signaling pathway (map04350)
  Renin-angiotensin system (map04614)
  Insulin signaling pathway (map04910)
  Type II diabetes mellitus (map04930)
  Insulin resistance (map04931)
  AGE-RAGE signaling pathway in diabetic complications (map04933)
  Type I diabetes mellitus (map04940)

[References]
  Riehle C and Bauersachs J. Of mice and men: models and mechanisms of diabetic cardiomyopathy. Basic Res Cardiol 114:2 (2018) doi:10.1007/s00395-018-0711-0
  Huynh K et al. Diabetic cardiomyopathy: mechanisms and new treatment strategies targeting antioxidant signaling pathways. Pharmacol Ther 142:375-415 (2014) doi:10.1016/j.pharmthera.2014.01.003
  Lorenzo-Almoros A et al. Diagnostic approaches for diabetic cardiomyopathy. Cardiovasc Diabetol 16:28 (2017) doi:10.1186/s12933-017-0506-x
  Tan Y et al. Mechanisms of diabetic cardiomyopathy and potential therapeutic strategies: preclinical and clinical evidence. Nat Rev Cardiol 17:585-607 (2020) doi:10.1038/s41569-020-0339-2
  Zamora M and Villena JA. Contribution of Impaired Insulin Signaling to the Pathogenesis of Diabetic Cardiomyopathy. Int J Mol Sci 20:E2833 (2019) doi:10.3390/ijms20112833
  Palomer X et al. Emerging Actors in Diabetic Cardiomyopathy: Heartbreaker Biomarkers or Therapeutic Targets? Trends Pharmacol Sci 39:452-467 (2018) doi:10.1016/j.tips.2018.02.010
  Mishra PK et al. Diabetic Cardiomyopathy: An Immunometabolic Perspective. Front Endocrinol (Lausanne) 8:72 (2017) doi:10.3389/fendo.2017.00072
  Chong CR et al. Metabolic Remodeling in Diabetic Cardiomyopathy. Cardiovasc Res 113:422-430 (2017) doi:10.1093/cvr/cvx018
  Brownlee M. Biochemistry and molecular cell biology of diabetic complications. Nature 414:813-20 (2001) doi:10.1038/414813a
  Gollmer J et al. Established and Emerging Mechanisms of Diabetic Cardiomyopathy. J Lipid Atheroscler 8:26-47 (2019) doi:10.12997/jla.2019.8.1.26
  Boudina S and Abel ED. Diabetic cardiomyopathy revisited. Circulation 115:3213-23 (2007) doi:10.1161/CIRCULATIONAHA.106.679597
  Varma U et al. Molecular mechanisms of cardiac pathology in diabetes - Experimental insights. Biochim Biophys Acta Mol Basis Dis 1864:1949-1959 (2018) doi:10.1016/j.bbadis.2017.10.035
  Mandavia CH et al. Molecular and metabolic mechanisms of cardiac dysfunction in diabetes. Life Sci 92:601-8 (2013) doi:10.1016/j.lfs.2012.10.028
  Falcao-Pires I and Leite-Moreira AF. Diabetic cardiomyopathy: understanding the molecular and cellular basis to progress in diagnosis and treatment. Heart Fail Rev 17:325-44 (2012) doi:10.1007/s10741-011-9257-z
  Westermeier F et al. New Molecular Insights of Insulin in Diabetic Cardiomyopathy. Front Physiol 7:125 (2016) doi:10.3389/fphys.2016.00125
  Randhawa VK et al. How Diabetes and Heart Failure Modulate Each Other and Condition Management. Can J Cardiol S0828-282X(20)31115-6 (2020) doi:10.1016/j.cjca.2020.11.014
  Athithan L et al. Diabetic cardiomyopathy: Pathophysiology, theories and evidence to date. World J Diabetes 10:490-510 (2019) doi:10.4239/wjd.v10.i10.490
  Murarka S and Movahed MR. Diabetic cardiomyopathy. J Card Fail 16:971-9 (2010) doi:10.1016/j.cardfail.2010.07.249
  Thomas CM et al. Cardiac-specific suppression of NF-kappaB signaling prevents diabetic cardiomyopathy via inhibition of the renin-angiotensin system. Am J Physiol Heart Circ Physiol 307:H1036-45 (2014) doi:10.1152/ajpheart.00340.2014
  Brahma MK et al. My Sweetheart Is Broken: Role of Glucose in Diabetic Cardiomyopathy. Diabetes Metab J 41:1-9 (2017) doi:10.4093/dmj.2017.41.1.1
  Singh VP et al. Intracellular angiotensin II production in diabetic rats is correlated with cardiomyocyte apoptosis, oxidative stress, and cardiac fibrosis. Diabetes 57:3297-306 (2008) doi:10.2337/db08-0805
  Singh VP et al. Activation of the intracellular renin-angiotensin system in cardiac fibroblasts by high glucose: role in extracellular matrix production. Am J Physiol Heart Circ Physiol 294:H1675-84 (2008) doi:10.1152/ajpheart.91493.2007
  Jia G et al. Insulin resistance and hyperinsulinaemia in diabetic cardiomyopathy. Nat Rev Endocrinol 12:144-53 (2016) doi:10.1038/nrendo.2015.216
  Kim JA et al. Role of mitochondrial dysfunction in insulin resistance. Circ Res 102:401-14 (2008) doi:10.1161/CIRCRESAHA.107.165472
  Ormazabal V et al. Association between insulin resistance and the development of cardiovascular disease. Cardiovasc Diabetol 17:122 (2018) doi:10.1186/s12933-018-0762-4
  Evangelista I et al. Molecular Dysfunction and Phenotypic Derangement in Diabetic Cardiomyopathy. Int J Mol Sci 20:E3264 (2019) doi:10.3390/ijms20133264
  Joshi M et al. Conundrum of pathogenesis of diabetic cardiomyopathy: role of vascular endothelial dysfunction, reactive oxygen species, and mitochondria. Mol Cell Biochem 386:233-49 (2014) doi:10.1007/s11010-013-1861-x
  Knapp M et al. Vascular endothelial dysfunction, a major mediator in diabetic cardiomyopathy. Acta Pharmacol Sin 40:1-8 (2019) doi:10.1038/s41401-018-0042-6
  Asbun J and Villarreal FJ. The pathogenesis of myocardial fibrosis in the setting of diabetic cardiomyopathy. J Am Coll Cardiol 47:693-700 (2006) doi:10.1016/j.jacc.2005.09.050
  Levick SP and Widiapradja A. The Diabetic Cardiac Fibroblast: Mechanisms Underlying Phenotype and Function. Int J Mol Sci 21:E970 (2020) doi:10.3390/ijms21030970
  PubMed ids linked to this entry: 11742414, 16487830, 17592090, 18296558, 18309108, 18829990, 21111987, 21626163, 23147391, 24307101, 24462787, 25085967, 26678809, 27148064, 28177068, 28231848, 28236380, 28439258, 29109032, 29605388, 29867137, 30170598, 30443826, 31212580, 31269778, 31641426, 32024054, 32080423, 32821697, 33276047
